Metabolic network pathway activity in E
Comparative multi-goal tradeoffs in systems engineering of microbial metabolism. David Byrne, et al. BMC Syst Biol. 2012;6:127-127. PMC3484036, F4

Metabolic network pathway activity in E. coli. (A-C). Differential pathway activity between the wild-type E. coli grown anaerobically on glucose minimal media and the mutant E. coli Δedd Δgnd grown anaerobically on maltohexoase, fumarate, D-glucosamine, phosphate, and sulfate minimal media (Design 1 in Table ). (A) The complete metabolic network map, and close-ups (regions framed by red boxes) of (B) the citric acid cycle and (C) the lipid metabolism. Metabolic pathway reactions are color-coded according to the relative flux differences (color legend for flux values in (C) applies to (A-C)) between the engineering designs. Similar metabolic network maps for all organisms and Pareto optimal designs can be viewed using the Multi-Goal Metabolic Engineering Website (Methods).
